Pathway figure: Death receptor signaling
Paper: Aquaporin 1 suppresses apoptosis and affects prognosis in esophageal squamous cell carcinoma. Yuzo Yamazato, et al. Oncotarget. 2018 Jul 6;9(52):29957-29974. PMC6057448, F7
Text mining of the figure suggests these Homo sapiens genes: FADD, TRADD, TRAF2, TBK1, DAXX, XIAP, BID, DIABLO, HTRA2, DFFA, LMNA, DFFB, LIMK1, ROCK1, SPTAN1, GAS2, ARHGDIB, FAS

Caption: Red and green indicate genes with expression levels that were higher or lower, respectively, than reference RNA levels.
